Relations of Homo sapiens GAPT in Comparative Toxicogenomics Database, through Pathway Commons

GAPT is affected by (+)-catechin [PMID 24763279]; 2,2',4,4'-Tetrabromodiphenyl ether [PMID 23146750]; S-(1,2-dichlorovinyl)-L-cysteine [PMID 35811015]; aflatoxin B1 [PMID 27153756]; all-trans-retinoic acid [PMID 33167477]; carbamazepine [PMID 25979313]; cisplatin [PMID 27594783]; fenfluramine [PMID 22140631]; lipopolysaccharide [PMID 35811015]; nickel atom [PMID 23195993]; ozone [PMID 35430440]; protein kinase inhibitor [PMID 28003376].